A KEGG ortholog group

Name of this ortholog: RNA-binding protein
KEGG ortholog K29163
Symbol: DRI1, NRP1, CDSA
